antagonist
Organism: Homo sapiens
Source: CellChatDB complex, role

Members (43):
1. AGRP, BMP3, CER1, CHRD, DCN, DKK1, DKK2, DKK4, DRAXIN, EMILIN1, FMOD, FRZB, FST, GREM1, GREM2, IGFBP1, IGFBP2, IGFBP3, IGFBP4, IGFBP5, IGFBP6, IL1RN, IL36RN, INHBA, INHBB, INHBC, INHBE, LEAP2, LEFTY1, LEFTY2, LTBP1, NBL1, NOG, NOTUM, SERPINF1, SFRP1, SFRP2, SFRP4, SFRP5, SOST, SOSTDC1, SPARC, WIF1